A compound

Properties
Formula: C15H12O5
Exact mass: 272.0685
Mol weight: 272.25

Classification
Dietary phytochemicals [br08012.html] > Flavonoids

The compound described above: 6,7,4'-Trihydroxyisoflavanone
KEGG compound C22580
Also called: Dihydro-6,7,4'-trihydroxyisoflavone; 6-Hydroxydihydrodaidzein

Cross-references
CAS: 94105-87-0
PubChem: 497619939
